EC 4.1.1.127: carboxyaminopropylagmatine decarboxylase

Reaction catalysed:
- N(1)-[(S)-3-amino-3-carboxypropyl]agmatine + H(+) = N(1)-(3-aminopropyl)agmatine + CO2
Comments:
- A pyridoxal 5'-phosphate protein.
- The enzyme, characterized from the cyanobacterium Synechocystis sp. PCC 6803, participates in a biosynthetic pathway for spermidine.
Class: Lyases (EC 4.-.-.-) > Carbon-carbon lyases (EC 4.1.-.-) > Carboxy-lyases (EC 4.1.1.-)
Rhea reactions: N(1)-[(S)-3-amino-3-carboxypropyl]agmatine + H(+) = N(1)-(3-aminopropyl)agmatine + CO2 (RHEA:78807)
Cofactors recorded on its proteins: pyridoxal 5'-phosphate (1)
Pathways recorded on its proteins:
- Amine and polyamine biosynthesis; spermidine biosynthesis (1)

Swiss-Prot proteins (1 in 1 organisms):
- Synechocystis sp. (strain ATCC 27184 / PCC 6803 / Kazusa): sll0873 (P73562)
